Regulon: melR regulon
Organism: Escherichia coli str. K-12 substr. MG1655
Source: Abasy Atlas
Regulator gene: b4118, DNA-binding transcriptional dual regulator MelR

Targets with both effects (3):
- melB (b4120), melibiose:H+/Na+/Li+ symporter: strong evidence
- melR (b4118), MelR DNA-binding transcriptional dual regulator: strong evidence
- melA (b4119), α-galactosidase monomer: strong evidence
